One subsystem of OptFlux repository model iVS941, a genome-scale metabolic model of Methanosarcina acetivorans C2A: 2 reactions and 2 genes.
The model file names no subsystems; reactions are grouped by the subsystem or pathway that their identifiers have in BiGG, VMH, KEGG or MetaCyc, so a group may be only a fragment of its pathway.

1. L lyxose aldose ketose isomerase
   L Xylulose <=> L Lyxose  (cytosol)
   Genes: MA_RS00390 [MA0076]

2. UDPglucose 6 dehydrogenase
   H2O + 2 NAD+ + UDPglucose <=> 3 H + 2 Nicotinamide adenine dinucleotide reduced + UDP D glucuronate  (cytosol)
   Genes: MA_RS23275 [MA4457]

Genes: MA_RS00390, MA_RS23275

Subsystem: Pentose and glucuronate interconversions